# 7'-O-demethylcephaeline methyltransferase
EC 2.1.1.395
Also called: IpeOMT2; CiOMT1

Reactions in KEGG
- 7'-O-Demethylcephaeline + S-Adenosyl-L-methionine <=> Cephaeline + S-Adenosyl-L-homocysteine (R11685)

Pathways
- Isoquinoline alkaloid biosynthesis (map00950)

Orthologs
- 7'-O-demethylcephaeline/cephaeline O-methyltransferase (OMT, K22091)
